# Kyanoviridae exonuclease
KEGG ortholog K27512

Functional classification
  KEGG Orthology (KO) > Not Included in Pathway or Brite > Unclassified: genetic information processing > Viral proteins
